SBML model, repository farinasm/boolevard: T Cell Receptor Signaling (part 1 of 3)

Publication: PMID 17722974

Cellular decisions are determined by complex molecular interaction networks. Large-scale signaling networks are currently being reconstructed, but the kinetic parameters and quantitative data that would allow for dynamic modeling are still scarce. Therefore, computational studies based upon the structure of these networks are of great interest. Here, a methodology relying on a logical formalism is applied to the functional analysis of the complex signaling network governing the activation of T cells via the T cell receptor, the CD4/CD8 co-receptors, and the accessory signaling receptor CD28. Our large-scale Boolean model, which comprises 94 nodes and 123 interactions and is based upon well-established qualitative knowledge from primary T cells, reveals important structural features (e.g., feedback loops and network-wide dependencies) and recapitulates the global behavior of this network for an array of published data on T cell activation in wild-type and knock-out conditions. More importantly, the model predicted unexpected signaling events after antibody-mediated perturbation of CD28 and after genetic knockout of the kinase Fyn that were subsequently experimentally validated. Finally, we show that the logical model reveals key elements and potential failure modes in network functioning and provides candidates for missing links. In summary, our large-scale logical model for T cell activation proved to be a promising in silico tool, and it inspires immunologists to ask new questions. We think that it holds valuable potential in foreseeing the effects of drugs and network modifications.

Compartments: extracellular; cytosol

Species
- cd28_input [extracellular]: symbol S_7; fixed. External node of the T Cell Receptor Signaling (2007) paper. This is an external node of the T Cell Receptor Signaling 2007 paper [1]
- unknown_input [extracellular]: symbol S_8; fixed. External node of the T Cell Receptor Signaling (2007) paper. This is an external node of the T Cell Receptor Signaling 2007 paper [1]
- unknown_input3 [extracellular]: symbol S_18; fixed. External node of the T Cell Receptor Signaling (2007) paper. This is an external node of the T Cell Receptor Signaling 2007 paper [1]
- tcrlig_input [extracellular]: symbol S_39; fixed. External node of the T Cell Receptor Signaling (2007) paper. This is an external node of the T Cell Receptor Signaling 2007 paper [1]
- cd4 [extracellular]: symbol S_55; fixed. External node of the T Cell Receptor Signaling (2007) paper. This is an external node of the T Cell Receptor Signaling 2007 paper [1]
- lckr_input [extracellular]: symbol S_92; fixed. External node of the T Cell Receptor Signaling (2007) paper. This is an external node of the T Cell Receptor Signaling 2007 paper [1]
- unknown_input2 [extracellular]: symbol S_95; fixed. External node of the T Cell Receptor Signaling (2007) paper. This is an external node of the T Cell Receptor Signaling 2007 paper [1]
- pip3 [cytosol]: symbol S_1; initial 0; levels 0-1. Phosphatidylinositol (3,4,5)-trisphosphate Molecular Formula: C
- bcat [cytosol]: symbol S_2; initial 0; levels 0-1. Can occur in the cytosol or the mitochondria. Branched-chain-amino-acid aminotransferase, cytosolic, UniProt ID: P54687 Branched-chain-amino-acid aminotransferase, mitochondrial.
- pdk1 [cytosol]: symbol S_3; initial 0; levels 0-1. PDK1 = pyruvate dehydrogenase kinase, isozyme 1 UniProt ID: O15530 Gene Name: PDK1
- ship1 [cytosol]: symbol S_4; initial 0; levels 0-1
- cyc1 [cytosol]: symbol S_5; initial 0; levels 0-1. Cytochrome c1, heme protein, mitochondrial UniProt ID: P08574
- gads [cytosol]: symbol S_6; initial 0; levels 0-1. Scaffolding protein GRB2-related adapter protein 2 (GADS)
- lckp2 [cytosol]: symbol S_9; initial 0; levels 0-1. This node indicates a CD28/TCR-dependent pool of lck [1]. Tyrosine-protein kinase Lck
- pten [cytosol]: symbol S_10; initial 0; levels 0-1. PTEN = phosphatase and tensin homolog UniProt ID: P60484 Gene Name: PTEN Gene ID: 5
- plcgb [cytosol]: symbol S_11; initial 0; levels 0-1. 1-phosphatidylinositol 4,5-bisphosphate phosphodiesterase gamma-1 UniProt ID: P19174 In this model, represents
- p38 [cytosol]: symbol S_12; initial 0; levels 0-1. MAPK11 = mitogen-activated protein kinase 11 UniProt ID: Q15759 Gene Name: MAPK11
- fyn [cytosol]: symbol S_13; initial 0; levels 0-1. FYN oncogene related to SRC, FGR, YES
- calpr1 [cytosol]: symbol S_14; initial 0; levels 0-1
- bclxl [cytosol]: symbol S_15; initial 0; levels 0-1. Bcl-2-like protein 1 (BCL2L1) UniProt Accession ID: Q07817 B-cell CLL/lymphoma2 (BCL2) UniProt Accession ID: P10415
- ikkab [cytosol]: symbol S_16; initial 0; levels 0-1. Represents kinase subunits alpha and beta: Inhibitor of nuclear factor kappa-B kinase subunit alpha, UniProt ID: O15111 Inhibitor of nuclear factor kappa-B
- ccblr [cytosol]: symbol S_17; initial 0; levels 0-1. Recommended name: E3 ubiquitin-protein ligase CBL
- ca [cytosol]: symbol S_19; initial 0; levels 0-1. Calcium Ion PubChem ID:
- Dummy [cytosol]: symbol S_20; initial 0; levels 0-1
- cre [cytosol]: symbol S_21; initial 0; levels 0-1. Transcription factor cAMP response elements (CRE)
- hpk1 [cytosol]: symbol S_22; initial 0; levels 0-1. Mitogen-activated protein kinase kinase kinase kinase 1 UniProt ID: Q92918
- ip3 [cytosol]: symbol S_23; initial 0; levels 0-1. Inositol 1,4,5-trisphosphate Gene Name: IP3 Gene ID: 24019742
- ikkg [cytosol]: symbol S_24; initial 0; levels 0-1. Recommended name: NF-kappa-B essential modulator
- ap1 [cytosol]: symbol S_25; initial 0; levels 0-1. AP-1 complex subunit gamma-1 UniProt ID: O43747 Gene Name: JUN Gene ID: 3725
- bad [cytosol]: symbol S_26; initial 0; levels 0-1. Bcl2 antagonist of cell death Uniprot ID: Q92934 Gene Name: BAD Gene ID: 572
- lckp1 [cytosol]: symbol S_27; initial 0; levels 0-1. This node indicates a CD4-dependent pool of lck. [1] Tyrosine-protein kinase Lck
- camk2 [cytosol]: symbol S_28; initial 0; levels 0-1. Calcium/calmodulin-dependent protein kinase type II subunit beta UniProt ID: Q13554
- shp2 [cytosol]: symbol S_29; initial 0; levels 0-1. Tyrosine-protein phosphatase non-receptor type 11 UniProt ID: Q06124 Gene Name: PTPN11
- vav3 [cytosol]: symbol S_30; initial 0; levels 0-1. Guanine nucleotide exchange factor VAV3 UniProt ID: Q9UKW4 Gene Name: VAV3
- mek [cytosol]: symbol S_31; initial 0; levels 0-1. mitogen-activated protein kinase kinase 1 MAP2K5: UniProt Accession ID: Q13163 MAP2K6: UniProt Accession ID: P52564 MAP2K3: UniProt Accession ID: P467
- sre [cytosol]: symbol S_32; initial 0; levels 0-1. Serum response factor UniProt ID: P1183
- p27k [cytosol]: symbol S_33; initial 0; levels 0-1. Cyclin-dependent kinase inhibitor 1B UniProt ID: P46527
- jnk [cytosol]: symbol S_34; initial 0; levels 0-1. MAPK8 = mitogen-activated protein kinase 8 UniProt ID: P45983 Gene Name: MAPK8 Gene ID: 5599 MAPK9 = mitogen-activated protein kinase 9
- ras [cytosol]: symbol S_35; initial 0; levels 0-1. Raspberry Ras-like protein 2 (RAS) UniProt ID: P04388 Gene Name: ras
- gadd45 [cytosol]: symbol S_36; initial 0; levels 0-1. Growth arrest and DNA damage-inducible protein GADD45 alpha UniProt ID: P24522
- pag [cytosol]: symbol S_37; initial 0; levels 0-1. phosphoprotein associated with glycosphingolipid microdomains
- rac1p2 [cytosol]: symbol S_38; initial 0; levels 0-1. Ras-related C3 botulinum toxin substrate 1 UniProt ID: P63000 In this model, rac1p2 represents a
- calcin [cytosol]: symbol S_40; initial 0; levels 0-1. Calcineurin Heterodimer composed of one catalytic subunit and one regulatory subunit.
- mlk3 [cytosol]: symbol S_41; initial 0; levels 0-1. Mitogen-activated protein kinase kinase kinase 11 UniProt ID: Q16584
- rlk [cytosol]: symbol S_42; initial 0; levels 0-1. Tyrosine-protein kinase TXK Alternative name(s):
- plcga [cytosol]: symbol S_43; initial 0; levels 0-1. 1-phosphatidylinositol 4,5-bisphosphate phosphodiesterase gamma-1 UniProt ID: P19174 In this model, represents&nb
- mekk1 [cytosol]: symbol S_44; initial 0; levels 0-1. Mitogen-activated protein kinase kinase kinase 1 UniProt ID: Q13233
- p70s [cytosol]: symbol S_45; initial 0; levels 0-1. Ribosomal protein S6 kinase, 70kDa, polypeptide 1 UniProt ID: P23443
- cabin1 [cytosol]: symbol S_46; initial 0; levels 0-1. Calcineurin-binding protein cabin-1 UniProt ID: Q9Y6J0
- rasgrp [cytosol]: symbol S_47; initial 0; levels 0-1. RAS guanyl-releasing protein 1 UniProt ID: O95267
- bcl10 [cytosol]: symbol S_48; initial 0; levels 0-1
- cd45 [cytosol]: symbol S_49; initial 0; levels 0-1. Protein Tyrosine Phosphatase, receptor type, C UniProt ID: P08575
- zap70 [cytosol]: symbol S_50; initial 0; levels 0-1. zeta-chain (TCR) associated protein kinase 70kDa
- sh3bp2 [cytosol]: symbol S_51; initial 0; levels 0-1. SH3-domain binding protein 2 UniProt ID: P78314